Pathway figure: Schematic illustration of signalling within the type I interferon (IFN) system
Paper: A candidate gene study of the type I interferon pathway implicates IKBKE and IL8 as risk loci for SLE. Johanna K Sandling, et al. Eur J Hum Genet. 2011 Apr;19(4):479-484. PMC3060320, Figure 2
Possible Homo sapiens genes, matched automatically to the figure's text: CXCR3, CXCR4, TNFSF4, IFNAR2, TLR4, NRP1, TYK2, TIRAP, TLR3, PDC, TLR8, IFIH1, ZBP1, STAT2, STAT3, TLR9, TRAF3, TRADD, MAP3K7, RIPK2, MYD88, FADD, TANK, TLR7, SPP1, PIAS2, PIAS1, PIAS3, PIAS4, AZI2, TBKBP1, SOCS1, SOCS3, IRF7, TNFAIP3, IRF1, IRF8, IKBKB, IRF2, IKBKE, IRF3, IRF4, IRF9, TNFSF11, IFNW1, IFNA13, IFNA21, IFNA2, IFNA7, IFNA6, IFNA5, IFNA8, IFNA14, IFNA17, IFNA10, IFNA16, IFNA4, IFNK, TNFRSF17, TNFSF13, TNFRSF13C

Caption: A schematic illustration of signalling within the type I interferon (IFN) system. Circled gene names have confirmed association to SLE: STAT4, IRF5, IRF7, IRF8, TNFAIP3 (A20), TNFSF4 (OX40L), FCGR2A, TYK2, IFIH1 (MDA5), IRAK1, as well as IKBKE and IL8, identified in this study. Genes with dashed circles are TANK and TRAF6, which we find associated with SLE in the Swedish but not US cohorts, and STAT1 that has an association signal, which cannot be distinguished from that of STAT4. Left: Induction of inflammatory cytokines and type I IFN genes in response to viral RNA/DNA by the helicases IFIH1 (MDA5), DDX58 (RIG-I) and the DNA sensor ZBP1 (DAI), or by bacterial LPS through toll-like receptor 4. These pathways signal using TANK that interacts with IKBKE or TBK1, which together can mediate phosphorylation of the interferon regulatory factors IRF3 and 7, leading to the transcription of type I IFN genes. Activation of this pathway can be inhibited by TNFAIP3 (A20). Middle: Induction of IFN production in plasmacytoid dendritic cells (pDCs) by endogenous immune complexes. Immune complexes are endocytosed through FCGRIIA, which leads to activation of TLR7/9. After a signalling cascade, which includes IRAK1 and TRAF6, the interferon regulatory factors IRF5 and IRF7 are activated leading to the transcription of type I IFN genes. Also IRF8 can contribute to this activation. Right: IFN signalling through the type I IFN receptor IFNAR. Association of type I IFN to the receptor activates the kinases TYK2 and JAK1, which signal through STAT1 and STAT2. Also other STATs, including STAT4, are activated in this process. The STAT1/STAT2 complex associates with IRF9, which in turn binds to interferon-stimulated response elements (ISREs) and induces expression of IFN-induced genes, such as IRF5, IRF7 and indirectly IL8. Far right: Membrane proteins expressed on pDCs. TNFSF4 (OX40 L), together with endogenous type I IFNs provide a means for the pDCs to control the T-cell response, specifically to profile it towards a TH1 response. Activation of the NFκB pathway, and thus production of inflammatory cytokines, also occurs through TLR7/9 (not shown). Proteins are denoted by their corresponding gene names.
